ZNF503 (Homo sapiens): relations recorded in Comparative Toxicogenomics Database
Gene-to-gene relations here were derived automatically, often by joining two papers through a shared chemical. They need not mean that one gene acts on the other.

ZNF503 has its expression controlled by NOG [PMID 27188386]; PINCR [PMID 33656867]; TP53 [PMID 19946333].
ZNF503 is affected by 17beta-estradiol [PMID 22574217]; 2,3,7,8-tetrachlorodibenzodioxine [PMID 29704546]; 2-methylcholine [PMID 21179406]; CH-223191 [PMID 29704546]; N(alpha)-methyl-L-tryptophan [PMID 31054353]; S-(1,2-dichlorovinyl)-L-cysteine [PMID 33725128]; Silver [PMID 26014281]; Vincristine [PMID 23649840]; aflatoxin B1 [PMID 22100608]; all-trans-retinoic acid [PMID 21934132, 23724009]; aristolochic acid A [PMID 33212167]; atrazine [PMID 22378314]; benzo[a]pyrene [PMID 27901495, 30157460, 32234424]; bisphenol A [PMID 25181051, 26364221, 33670352, 35817127]; caffeine [PMID 35688186]; cisplatin [PMID 19561079, 27392435, 27594783]; dexamethasone [PMID 25047013]; dorsomorphin [PMID 27188386]; doxorubicin [PMID 29803840]; entinostat [PMID 26272509, 27188386]; fonofos [PMID 22847954]; genistein [PMID 26865667]; ivermectin [PMID 32959892]; leflunomide [PMID 28988120]; nickel atom [PMID 25583101].
ZNF503 is affected by panobinostat [PMID 26272509, 27188386]; parathion [PMID 22847954]; phenylmercury acetate [PMID 26272509, 27188386]; sunitinib [PMID 31533062]; terbufos [PMID 22847954]; trichostatin A [PMID 24935251, 26272509, 27188386]; triclosan [PMID 30510588]; urethane [PMID 28818685]; valproic acid [PMID 23179753, 24383497, 24935251, 26272509, 27188386, 29154799]; vanadyl sulfate [PMID 16330358].